MNXR201037: reaction in the MetaNetX namespace

Reaction: a 3'-end 3'-phospho-ribonucleotide-RNA = a 3'-end 2',3'-cyclophospho-ribonucleotide-RNA + H2O
Not balanced or not checked.

The same reaction in each source database:
- Rhea 68056: a 3'-end 2',3'-cyclophospho-ribonucleotide-RNA + H2O = a 3'-end 3'-phospho-ribonucleotide-RNA + H(+)
